# Glycogen degradation
KEGG network element N00718, Homo sapiens
Type: Reference

Definition
Glycogen -- (PYG+AGL) >> PGM1/2 -> Glc-6P -- G6PC1/2/3 -> Glc

Steps
Step 1: Glycogen (Starch) is converted or moved to Glc-6P (alpha-D-Glucose 6-phosphate) by (PYG+AGL) ((PYGB, PYGL, PYGM)+AGL), then PGM1/2 (PGM1, PGM2).
Step 2: Glc-6P is converted or moved to Glc (D-Glucose) by G6PC1/2/3 (G6PC1+G6PC2+G6PC3).

Metabolites
Glycogen (C00369)
alpha-D-Glucose 6-phosphate (C00668)
D-Glucose (C00031)

Genes
PYGB; glycogen phosphorylase B (GeneID 5834)
PYGL; glycogen phosphorylase L (GeneID 5836)
PYGM; glycogen phosphorylase, muscle associated (GeneID 5837)
AGL; amylo-alpha-1, 6-glucosidase, 4-alpha-glucanotransferase (GeneID 178)
PGM1; phosphoglucomutase 1 (GeneID 5236)
PGM2; phosphoglucomutase 2 (GeneID 55276)
G6PC; glucose-6-phosphatase catalytic subunit (GeneID 2538)
G6PC2; glucose-6-phosphatase catalytic subunit 2 (GeneID 57818)
G6PC3; glucose-6-phosphatase catalytic subunit 3 (GeneID 92579)

Network maps
Glycogen metabolism (nt06017)

Pathways
Starch and sucrose metabolism (hsa00500)
